ArsR regulon
Desulfomicrobium baculatum DSM 4028, RegPrecise 3

Biological process: Arsenic resistance
Effector: Arsenate
Regulator family: ArsR
Regulator locus tag: Dbac_1905, Dbac_1906
Regulog: ArsR - Desulfovibrionales
Regulator type: Transcription factor
Regulation mode: repressor
Size: 4 genes in 2 operons
Method: comparative genomics reconstruction; positions are relative to the first gene's start codon

Regulated operons:
- arsR. Sites: ATTTGCACAAATGACCAAAT at -160 (score 5); GCTTGGCAATATTGCCAAGT at -38 (score 5.1). Genes: arsR (Dbac_1906): ArsR family transcriptional regulator.
- arsR-Dbac_1904-Dbac_1903. Sites: ACTTGGCAATATTGCCAAGC at -154 (score 5.1); ATTTGGTCATTTGTGCAAAT at -32 (score 5). Genes: arsR (Dbac_1905): ArsR family transcriptional regulator; Dbac_1904: permease; Dbac_1903: redox-active disulfide protein 2.
